MNXR185354: gibberellin beta-D-glucosyltransferase

Reaction: UDP (MNXM1102128) + gibberellin 2-O-beta-D-glucoside (MNXM1364218) + Acceptor (MNXM8975) = UDP-alpha-D-glucose (MNXM1364019) + LSM-6641 (MNXM1364190) + a reduced two electron carrier (MNXM36)
Not balanced or not checked.
Compounds:
- UDP (MNXM1102128; chebi:58223), C9H11N2O12P2, charge -3, SMILES O=C1C=CN([C@@H]2O[C@H](COP(=O)([O-])OP(=O)([O-])[O-])[C@@H](O)[C@H]2O)C(=O)N1
- gibberellin 2-O-beta-D-glucoside (MNXM1364218; metacycM:GIBBERELLIN-2-O-BETA-D-GLUCOSIDE), C25H31O11, charge -1, SMILES C=C1C[C@]23C[C@@]1(O)CC[C@H]2[C@@]12C=C[C@H](O[C@@H]4O[C@H](CO)[C@@H](O)[C@H](O)[C@H]4O)[C@](C)(C(=O)O1)[C@H]2[C@@H]3C(=O)[O-]
- Acceptor (MNXM8975; keggC:C00028)
- UDP-alpha-D-glucose (MNXM1364019; chebi:58885), C15H22N2O17P2, charge -2, SMILES O=C1C=CN([C@@H]2O[C@H](COP(=O)([O-])OP(=O)([O-])O[C@H]3O[C@H](CO)[C@@H](O)[C@H](O)[C@H]3O)[C@@H](O)[C@H]2O)C(=O)N1
- LSM-6641 (MNXM1364190; chebi:95296), C19H22O6, charge 0, SMILES C=C1C[C@]23C[C@@]1(O)CC[C@H]2[C@@]12C=C[C@H](O)[C@](C)(C(=O)O1)[C@H]2[C@@H]3C(=O)O
- a reduced two electron carrier (MNXM36; metacycM:Donor-H2), H4*, charge 0, SMILES [H][*]([H])([H])[H]
EC numbers: 2.4.1.176 (gibberellin beta-D-glucosyltransferase)

The same reaction in each source database:
- ModelSEED rxn43757: UDP-glucose + Gibberellin + Donor-H2 = UDP + H+ + Gibberellin 2-O-beta-D-glucoside + Acceptor
